# CCR1
Type: protein
Organism: Homo sapiens
Identifier: P32246
Protein name: C-C chemokine receptor type 1

Curated causal relations that act on it:
CCL3 (C-C motif chemokine 3) up-regulates the activity of CCR1 by binding.
  Evidence (PMID 20219869; Homo sapiens): The investigators showed that myoblasts constitutively express receptors for CCL2 (CCR2), CCL3 (CCR1 and CCR5), and CCL4 (CCR5), and that stimulation with either CCL2 or CCL4 was sufficient to promote myoblast proliferation.

CCL3 (C-C motif chemokine 3) up-regulates CCR1 by binding.
  Evidence (PMID 10734056; Homo sapiens): CCR1 is also activated by MIP-1α, MCP-2, and MCP-3, although maximum responses are only obtained with RANTES and MIP-1α.

CCL5 (C-C motif chemokine 5) up-regulates CCR1 by binding.
  Evidence (PMID 10734056; Homo sapiens): RANTES interacts with specific cell surface receptors, which are coupled to pertussis toxin-sensitive guanine nucleotide regulatory proteins (G protein) to activate effectors such as phospholipase C (PLC), ion channels, phospholipase D, and protein kinase C. In addition to the CCR1 receptor, RANTES activates several members of the CC subfamily of chemokine receptors including CCR3, CCR4, and CCR5

CCL7 (C-C motif chemokine 7) up-regulates CCR1 by binding.
  Evidence (PMID 14991608; Homo sapiens): For example, 11 chemokines are reported to bind to CC chemokine receptor (CCR) 1, including macrophage inflammatory protein (MIP)‐1α , MIP‐1β, MIP‐1δ, regulated upon activation, normal T cell‐expressed and secreted (RANTES), monocyte chemotactic peptide (MCP)‐1, MCP‐2, MCP‐3, MCP‐4, leukotactin‐1 (Lkn‐1), myeloid progenitor inhibitory factor (MPIF)‐1, and hemofiltrate CC chemokine (HCC)‐1